Responses of pyruvate metabolism, the citric acid cycle (TCA) (A), and phenylpropanoid biosynthesis pathways (B) to AMF inoculation have changed
Analysis of key nodes and metabolic pathways in the protein network of secondary metabolism in Panax quinquefolius L. enhanced by arbuscular mycorrhizal fungi. Yue Wang, et al. BMC Plant Biol. 2026;26(NA). PMC13154870, F4

The responses of pyruvate metabolism, the citric acid cycle (TCA) (A), and phenylpropanoid biosynthesis pathways (B) to AMF inoculation have changed. The proteins identified as showing no significant changes in the pathway are indicated by green rectangles. Blue rectangles denote differentially expressed downregulated proteins, while pink rectangles denote differentially expressed upregulated proteins. Yellow rectangles indicate functional components in the pathway for which multiple proteins include both upregulated and downregulated differentially expressed proteins. The red and green squares beside each protein represent its differential expression in each sample, with red indicating upregulation and green indicating downregulation
